Kinetic measurements of one enzymatic reaction
Arabidopsis thaliana: alanine transaminase (EC 2.6.1.2). Source: Alanine aminotransferase homologs catalyze the glutamate:glyoxylate aminotransferase reaction in peroxisomes of Arabidopsis (PMID 12529529).
  reverse direction; tissue leaf; rate law Michaelis-Menten; pH 7.5, 25 °C; concentration(Pyruvate) 2.5e-05 to 0.005 M, concentration(L-Glutamate) 0.01 M, Km(Pyruvate) 0.00033 M
  forward direction; tissue leaf; rate law Michaelis-Menten; pH 7, 25 °C; Km(L-Alanine) 0.00716 M, concentration(L-Alanine) 0.0005 to 0.1 M, concentration(2-Oxoglutarate) 0.0025 M
  forward direction; tissue leaf; rate law Michaelis-Menten; pH 7, 25 °C; concentration(L-Alanine) 0.02 M, concentration(2-Oxoglutarate) 2.5e-05 to 0.005 M, Km(2-Oxoglutarate) 0.00027 M
Arabidopsis thaliana: alanine transaminase (EC 2.6.1.2), DAP (Q93ZN9). Source: Divergent roles in Arabidopsis thaliana development and defense of two homologous genes, aberrant growth and death2 and AGD2-LIKE DEFENSE RESPONSE PROTEIN1, encoding novel aminotransferases (PMID 14729919).
  forward direction; rate law Michaelis-Menten; recombinant; pH 8, 37 °C; kcat/Km(L-Alanine) 65 M^-1 s^-1, kcat 1.67 s^-1, Km(L-Alanine) 0.0256 M, concentration(2-Oxoglutarate) 0.1 M
  forward direction
  reverse direction; rate law Michaelis-Menten; recombinant; pH 8, 37 °C; kcat/Km(L-Glutamate) 2100 M^-1 s^-1, Km(L-Glutamate) 0.00308 M, kcat 6.47 s^-1, concentration(Pyruvate) 0.05 M
  reverse direction
Arabidopsis thaliana: alanine transaminase (EC 2.6.1.2), GGAT1 (Q9LR30). Source: Alanine aminotransferase homologs catalyze the glutamate:glyoxylate aminotransferase reaction in peroxisomes of Arabidopsis (PMID 12529529).
  reverse direction; rate law Michaelis-Menten; recombinant; pH 7.5, 25 °C; concentration(L-Glutamate) 0.01 M, concentration(Pyruvate) 2.5e-05 to 0.005 M, Km(Pyruvate) 0.00031 M
  forward direction; rate law Michaelis-Menten; recombinant; pH 7, 25 °C; concentration(2-Oxoglutarate) 0.0025 M, concentration(L-Alanine) 0.0005 to 0.1 M, Km(L-Alanine) 0.00476 M
  forward direction; rate law Michaelis-Menten; recombinant; pH 7, 25 °C; concentration(2-Oxoglutarate) 2.5e-05 to 0.005 M, Km(2-Oxoglutarate) 0.00031 M, concentration(L-Alanine) 0.02 M
Arabidopsis thaliana: alanine transaminase (EC 2.6.1.2), GGAT2 (Q9S7E9). Source: Alanine aminotransferase homologs catalyze the glutamate:glyoxylate aminotransferase reaction in peroxisomes of Arabidopsis (PMID 12529529).
  reverse direction; rate law Michaelis-Menten; recombinant; pH 7.5, 25 °C; concentration(Pyruvate) 2.5e-05 to 0.005 M, concentration(L-Glutamate) 0.01 M, Km(Pyruvate) 0.00036 M
  forward direction; rate law Michaelis-Menten; recombinant; pH 7, 25 °C; concentration(L-Alanine) 0.0005 to 0.1 M, Km(L-Alanine) 0.00356 M, concentration(2-Oxoglutarate) 0.0025 M
  forward direction; rate law Michaelis-Menten; recombinant; pH 7, 25 °C; Km(2-Oxoglutarate) 0.00051 M, concentration(2-Oxoglutarate) 2.5e-05 to 0.005 M, concentration(L-Alanine) 0.02 M
Arabidopsis thaliana: alanine transaminase (EC 2.6.1.2), ALD1 (Q9ZQI7). Source: Divergent roles in Arabidopsis thaliana development and defense of two homologous genes, aberrant growth and death2 and AGD2-LIKE DEFENSE RESPONSE PROTEIN1, encoding novel aminotransferases (PMID 14729919).
  forward direction; rate law Michaelis-Menten; recombinant; pH 8, 37 °C; kcat 2.15 s^-1, kcat/Km(L-Alanine) 390 M^-1 s^-1, Km(L-Alanine) 0.00556 M, concentration(2-Oxoglutarate) 0.1 M
  reverse direction; rate law Michaelis-Menten; recombinant; pH 8, 37 °C; concentration(Pyruvate) 0.05 M, Km(L-Glutamate) 0.037 M, kcat/Km(L-Glutamate) 160 M^-1 s^-1, kcat 5.8 s^-1
Escherichia coli: alanine transaminase (EC 2.6.1.2), alaA (P0A959). Source: Genetics and regulation of the major enzymes of alanine synthesis in Escherichia coli (PMID 20729367).
  forward direction; cofactor Pyridoxal phosphate; recombinant; pH 8.5, 37 °C; Km(L-Alanine) 0.0049 ± 0.0012 M, concentration(2-Oxoglutarate) 0.005 M, concentration(L-Alanine) 0.00075 to 0.015 M, concentration(Pyridoxal phosphate) 0.0002 M
  reverse direction; cofactor Pyridoxal phosphate; recombinant; pH 7.5, 37 °C; Km(Pyruvate) 0.00055 ± 6e-05 M, concentration(Pyridoxal phosphate) 0.0002 M, concentration(L-Glutamate) 0.01 M, concentration(Pyruvate) 1.5e-05 to 0.02 M
Escherichia coli: alanine transaminase (EC 2.6.1.2), alaC (P77434). Source: Genetics and regulation of the major enzymes of alanine synthesis in Escherichia coli (PMID 20729367).
  reverse direction; cofactor Pyridoxal phosphate; recombinant; pH 7.5, 37 °C; concentration(Pyridoxal phosphate) 0.0002 M, concentration(Pyruvate) 1.5e-05 to 0.02 M, concentration(L-Glutamate) 0.01 M, Km(Pyruvate) 0.00094 ± 0.00019 M
Hordeum vulgare: alanine transaminase (EC 2.6.1.2), P52894. Source: Purification and Characterization of an Anaerobically Induced Alanine Aminotransferase from Barley Roots (PMID 16669068).
  forward direction; tissue root; pH 8; concentration(2-Oxoglutarate) 0.005 M, concentration(L-Alanine) 0.025 M, Km(2-Oxoglutarate) 0.005 M, Km(L-Alanine) 0.017 M
  reverse direction; tissue root; pH 8; Km(Pyruvate) 6e-05 M, concentration(L-Glutamate) 0.005 M, concentration(Pyruvate) 0.005 M, Km(L-Glutamate) 0.001 M
Methanococcus aeolicus: aspartate transaminase (EC 2.6.1.1). Source: Characterization of amino acid aminotransferases of Methanococcus aeolicus (PMID 1729242).
  forward direction; pH 7.5, 37 °C; Km(L-Alanine) 0.0035 M, Vmax 3.333e-06 katal g^-1, concentration(L-Alanine) 0.00125 to 0.005 M, concentration(2-Oxoglutarate) 0.0005 to 0.001 M
  forward direction; pH 7.5, 37 °C; Km(2-Oxoglutarate) 0.0002 M, Vmax 1.667e-05 katal g^-1, concentration(2-Oxoglutarate) 0.0001 to 0.002 M, concentration(L-Alanine) 0.01 M
Mustela vison: alanine transaminase (EC 2.6.1.2). Source: Activities of carbohydrate and amino acid metabolizing enzymes from liver of mink (Mustela vison) and preliminary observations on steady state kinetics of the enzymes (PMID 7584847).
  forward direction; tissue liver; rate law Michaelis-Menten; pH 7.2, 37 °C; concentration(2-Oxoglutarate) 0 to 0.015 M, Km(2-Oxoglutarate) 0.00112 ± 0.00017 M, concentration(L-Alanine) 0.5 M
  forward direction; tissue liver; rate law Michaelis-Menten; pH 7.2, 37 °C; concentration(L-Alanine) 0 to 0.5 M, concentration(2-Oxoglutarate) 0.015 M, Km(L-Alanine) 0.06302 ± 0.00837 M
Panicum miliaceum: alanine transaminase (EC 2.6.1.2), P34106. Source: Purification and characterization of alanine aminotransferase from Panicum miliaceum leaves (PMID 1898070).
  forward direction; tissue leaf; cofactor Pyridoxal phosphate
  forward direction; tissue leaf; cofactor Pyridoxal phosphate; rate law Michaelis-Menten; pH 7.5, 25 °C; concentration(L-Alanine) 0 to 0.01 M, concentration(Pyridoxal phosphate) 0.01 mg/ml, Km(L-Alanine) 0.00667 M, concentration(2-Oxoglutarate) 0.0025 M
  forward direction; tissue leaf; cofactor Pyridoxal phosphate; rate law Michaelis-Menten; pH 7.5, 25 °C; Km(2-Oxoglutarate) 0.00015 M, concentration(L-Alanine) 0.01 M, concentration(2-Oxoglutarate) 0 to 0.0025 M, concentration(Pyridoxal phosphate) 0.01 mg/ml
  reverse direction; tissue leaf; cofactor Pyridoxal phosphate; rate law Michaelis-Menten; pH 7.5, 25 °C; Km(L-Glutamate) 0.005 M, concentration(L-Glutamate) 0 to 0.0025 M, concentration(Pyruvate) 0.0025 M, concentration(Pyridoxal phosphate) 0.01 mg/ml
  reverse direction; tissue leaf; cofactor Pyridoxal phosphate; rate law Michaelis-Menten; pH 7.5, 25 °C; concentration(L-Glutamate) 0.0025 M, Km(Pyruvate) 0.00033 M, concentration(Pyruvate) 0 to 0.0025 M, concentration(Pyridoxal phosphate) 0.01 mg/ml
Pyrococcus furiosus: alanine transaminase (EC 2.6.1.2), aat (Q9P9M8). Source: Purification and characterization of the alanine aminotransferase from the hyperthermophilic Archaeon pyrococcus furiosus and its role in alanine production (PMID 10762259).
  forward direction; rate law Ping Pong Bi Bi; pH 7.2, 80 °C; concentration(2-Oxoglutarate) 0.005 M, kcat 114 s^-1, Km(L-Alanine) 0.0028 M, kcat/Km(L-Alanine) 4.1e+04 M^-1 s^-1, Vmax 0.002517 mol s^-1 g^-1
  forward direction; rate law Ping Pong Bi Bi; recombinant; pH 7.2, 80 °C; kcat 186 s^-1, Km(L-Alanine) 0.0032 M, kcat/Km(L-Alanine) 5.8e+04 M^-1 s^-1, concentration(2-Oxoglutarate) 0.005 M, Vmax 0.004083 mol s^-1 g^-1
  forward direction; rate law Ping Pong Bi Bi; pH 7.2, 80 °C; concentration(L-Alanine) 0.02 M, Km(2-Oxoglutarate) 0.0009 M
  forward direction; rate law Ping Pong Bi Bi; recombinant; pH 7.2, 80 °C; Km(2-Oxoglutarate) 0.0011 M, concentration(L-Alanine) 0.02 M
  reverse direction; rate law Ping Pong Bi Bi; pH 7.2, 80 °C; Km(L-Glutamate) 0.0043 M, Vmax 0.003117 mol s^-1 g^-1, kcat/Km(L-Glutamate) 3.3e+04 M^-1 s^-1, concentration(Pyruvate) 0.005 M, kcat 142 s^-1
  reverse direction; rate law Ping Pong Bi Bi; recombinant; pH 7.2, 80 °C; concentration(Pyruvate) 0.005 M, Vmax 0.00475 mol s^-1 g^-1, kcat 216 s^-1, Km(L-Glutamate) 0.0047 M, kcat/Km(L-Glutamate) 4.6e+04 M^-1 s^-1
  reverse direction; rate law Ping Pong Bi Bi; pH 7.2, 80 °C; Km(Pyruvate) 0.0054 M, concentration(L-Glutamate) 0.02 M
  reverse direction; rate law Ping Pong Bi Bi; recombinant; pH 7.2, 80 °C; Km(Pyruvate) 0.0056 M, concentration(L-Glutamate) 0.02 M
Rattus norvegicus: alanine transaminase (EC 2.6.1.2). Source: Isolation and characterization of cytosolic alanine aminotransferase isoforms from starved rat liver (PMID 15663181).
  forward direction; tissue liver; rate law Ping Pong Bi Bi; pH 7.4, 37 °C; concentration(2-Oxoglutarate) 0 to 0.002 M, Vmax 0.0007217 katal g^-1, Km(2-Oxoglutarate) 0.00017 M, concentration(L-Alanine) 0 to 0.2 M, Km(L-Alanine) 0.00114 M
  forward direction; tissue liver; activated by Pyridoxal phosphate; rate law Catalytic activation; pH 7.4, 37 °C; concentration(unknown compound) 0.0005 mg/ml, concentration(Pyridoxal phosphate) 0 to 0.3 M, concentration(2-Oxoglutarate) 0.002 M, concentration(L-Alanine) 0.2 M, Km(Pyridoxal phosphate) 0.0002 M
Rattus norvegicus: alanine transaminase (EC 2.6.1.2), Gpt (P25409). Source: Kinetic studies of rat liver glutamicalanine transaminase (PMID 13961700).
  forward direction; tissue liver; inhibited by Aminooxyacetate; cofactor Pyridoxal phosphate; rate law Competitive inhibition; pH 7.3, 37 °C; concentration(unknown compound) 1.5e-06 katal l^-1, concentration(L-Alanine) 4e-05 to 0.0005 M, Ki(Aminooxyacetate) 0.0034 M, concentration(Aminooxyacetate) 0.0001 M, concentration(2-Oxoglutarate) 0.002 M
  forward direction; tissue liver; inhibited by Aminooxyacetate; cofactor Pyridoxal phosphate; rate law Uncompetitive inhibition; pH 7.3, 37 °C; Ki(Aminooxyacetate) 0.0083 M, concentration(L-Alanine) 0.025 M, concentration(Aminooxyacetate) 0.0001 M, concentration(unknown compound) 1.5e-06 katal l^-1, concentration(2-Oxoglutarate) 5.6e-05 to 0.001 M
  reverse direction; tissue liver; inhibited by Aminooxyacetate; cofactor Pyridoxal phosphate; rate law Competitive inhibition; pH 7.3, 37 °C; Ki(Aminooxyacetate) 0.0097 M, concentration(Pyruvate) 0.001 M, concentration(Aminooxyacetate) 0.0001 M, concentration(L-Glutamate) 2e-05 to 5e-05 M, concentration(unknown compound) 1.5e-06 katal l^-1
  reverse direction; tissue liver; inhibited by Aminooxyacetate; cofactor Pyridoxal phosphate; rate law Uncompetitive inhibition; pH 7.3, 37 °C; Ki(Aminooxyacetate) 0.004 M, concentration(Aminooxyacetate) 0.0001 M, concentration(Pyruvate) 0.0001 to 0.0002 M, concentration(unknown compound) 1.5e-06 katal l^-1, concentration(L-Glutamate) 0.012 M
  reverse direction; tissue liver; cofactor Pyridoxal phosphate; pH 7.8, 37 °C; concentration(L-Glutamate) 0.00012 to 0.0079 M, Vmax 0.0022 ± 0.0001167 mol s^-1 g^-1, concentration(Pyruvate) 0.0037 to 0.0183 M, Km(L-Glutamate) 0.015 M, Km(Pyruvate) 0.0009 M, concentration(unknown compound) 9e-05 mg/ml, concentration(Pyridoxal phosphate) 0.00026 to 0.017 M
  forward direction; tissue liver; cofactor Pyridoxal phosphate; pH 7.8, 37 °C; concentration(unknown compound) 9e-05 mg/ml, Km(L-Alanine) 0.034 M, Km(2-Oxoglutarate) 0.0011 M, concentration(L-Alanine) 0.00026 to 0.017 M, concentration(Pyridoxal phosphate) 0.00026 to 0.017 M, Vmax 0.002217 ± 0.0002 mol s^-1 g^-1, concentration(2-Oxoglutarate) 0.00012 to 0.0079 M
Rattus norvegicus: alanine transaminase (EC 2.6.1.2), Gpt (P25409). Source: Isolation and characterization of cytosolic alanine aminotransferase isoforms from starved rat liver (PMID 15663181).
  forward direction; tissue liver; rate law Ping Pong Bi Bi; pH 7.4, 37 °C; concentration(L-Alanine) 0 to 0.2 M, Km(L-Alanine) 0.00051 M, Km(2-Oxoglutarate) 0.00012 M, concentration(2-Oxoglutarate) 0 to 0.002 M, Vmax 0.0005097 katal g^-1
  forward direction; tissue liver; activated by Pyridoxal phosphate; rate law Catalytic activation; pH 7.4, 37 °C; concentration(unknown compound) 0.0005 mg/ml, concentration(2-Oxoglutarate) 0.002 M, Km(Pyridoxal phosphate) 5.7e-05 M, concentration(Pyridoxal phosphate) 0 to 0.3 M, concentration(L-Alanine) 0.2 M
Solanum lycopersicum: alanine transaminase (EC 2.6.1.2). Source: Partial purification and initial studies of the tomato L-alanine:2-oxoglutarate aminotransferase (PMID 4847569).
  forward direction; tissue fruit; rate law Ping Pong Bi Bi; pH 7.25, 37 °C; Km(L-Alanine) 0.0028 M, Km(2-Oxoglutarate) 0.00028 M, concentration(2-Oxoglutarate) 0.005 M, concentration(L-Alanine) 0.05 M
  reverse direction; tissue fruit; rate law Ping Pong Bi Bi; pH 7.25, 37 °C; concentration(L-Glutamate) 0.02 M, concentration(Pyruvate) 0.001 M, Km(L-Glutamate) 0.0023 M, Km(Pyruvate) 9e-05 M
Sus scrofa: alanine transaminase (EC 2.6.1.2), GPT (P13191). Source: Metabolic implications of the distribution of the alanine aminotransferase isoenzymes (PMID 1176455).
  forward direction; tissue liver; pH 7.8, 30 °C; concentration(L-Alanine) 0.00118 to 0.0125 M, Km(L-Alanine) 0.0019 ± 0.0003 M, Km(2-Oxoglutarate) 0.00042 ± 5e-05 M, concentration(2-Oxoglutarate) 0.00024 to 0.00125 M
Sus scrofa: alanine transaminase (EC 2.6.1.2), GPT (P13191). Source: Isolation and characterization of mitochondrial alanine aminotransferase from porcine tissue (PMID 454616).
  reverse direction; tissue liver; rate law Competitive substrate inhibition; pH 7.8, 30 °C; Km(Pyruvate) 0.0004 M, Ki(Pyruvate) 0.012 M, Km(L-Glutamate) 0.032 M
  reverse direction; tissue kidney; rate law Competitive substrate inhibition; pH 7.8, 30 °C; Ki(Pyruvate) 0.012 M, Km(L-Glutamate) 0.032 M, Km(Pyruvate) 0.0004 M
Trypanosoma cruzi: alanine transaminase (EC 2.6.1.2), P33447. Source: Involvement of conserved asparagine and arginine residues from the N-terminal region in the catalytic mechanism of rat liver and Trypanosoma cruzi tyrosine aminotransferases (PMID 12717026).
  forward direction; rate law Michaelis-Menten; recombinant; pH 7.5, 37 °C; kcat/Km(L-Alanine) 2.61e+04 ± 4400 M^-1 s^-1, concentration(L-Alanine) 0.001 to 0.03 M, kcat 23.5 ± 3 s^-1, Km(L-Alanine) 0.0009 ± 0.0001 M, concentration(2-Oxoglutarate) 0.06 M
  forward direction
  forward direction; rate law Michaelis-Menten; recombinant; pH 7.5, 37 °C; kcat 21.8 ± 4 s^-1, concentration(2-Oxoglutarate) 0.0005 to 0.06 M, kcat/Km(2-Oxoglutarate) 4700 ± 1000 M^-1 s^-1, Km(2-Oxoglutarate) 0.0046 ± 0.0004 M, concentration(L-Alanine) 0.03 M
Trypanosoma cruzi: alanine transaminase (EC 2.6.1.2), P33447. Source: Purification and partial structural and kinetic characterization of tyrosine aminotransferase from epimastigotes of Trypanosoma cruzi (PMID 8100416).
  forward direction; tissue epimastigote; pH 7, 37 °C; concentration(Tyrosine) 0.005 M, Vmax 0.0005567 ± 2e-05 katal g^-1, Km(2-Oxoglutarate) 0.0387 ± 0.0021 M
  forward direction; tissue epimastigote; pH 7.6, 37 °C; concentration(L-Alanine) 0.005 M, Km(2-Oxoglutarate) 0.0028 ± 0.0004 M, Vmax 0.00143 ± 6.667e-06 katal g^-1
  forward direction; tissue epimastigote; pH 7.6, 37 °C; concentration(L-Alanine) 0.05 M, Vmax 0.002585 ± 8.5e-05 katal g^-1, Km(2-Oxoglutarate) 0.0067 ± 0.0005 M
  forward direction; tissue epimastigote; pH 7.6, 37 °C; Km(L-Alanine) 0.0057 ± 0.0004 M, concentration(2-Oxoglutarate) 0.02 M, Vmax 0.002215 ± 4.5e-05 katal g^-1
Trypanosoma cruzi: tyrosine transaminase (EC 2.6.1.5), P33447. Source: Purification and partial structural and kinetic characterization of tyrosine aminotransferase from epimastigotes of Trypanosoma cruzi (PMID 8100416).
  reverse direction; tissue epimastigote; pH 7, 37 °C; concentration(Tyrosine) 0.005 M, Vmax 0.003023 ± 0.0003117 katal g^-1, Km(Pyruvate) 0.0007 ± 0.0001 M

Reaction: L-Alanine + 2-Oxoglutarate <-> Pyruvate + L-Glutamate (SABIO-RK)